Cisplatin (part 18 of 34)
Homo sapiens, Comparative Toxicogenomics Database, MeSH D002945

- Cisplatin affects the reaction [Piroxicam results in decreased expression of PAFAH1B1 mRNA] (PMID 21858171)
- PAFAH1B3 protein results in increased susceptibility to Cisplatin (PMID 16734730)
- [Cisplatin co-treated with jinfukang] results in decreased expression of PAIP2B mRNA (PMID 27392435)
- [Cisplatin co-treated with jinfukang] results in decreased expression of PAK1IP1 mRNA (PMID 27392435)
- [Cisplatin co-treated with jinfukang] results in increased expression of PALM mRNA (PMID 27392435)
- [Cisplatin co-treated with jinfukang] results in decreased expression of PALM2AKAP2 mRNA (PMID 27392435)
- [Cisplatin co-treated with jinfukang] results in decreased expression of PAM mRNA (PMID 27392435)
- [Cisplatin co-treated with jinfukang] results in increased expression of PANK1 mRNA (PMID 27392435)
- [Cisplatin co-treated with jinfukang] results in increased expression of PANK4 mRNA (PMID 27392435)
- [Cisplatin co-treated with jinfukang] results in increased expression of PAOX mRNA (PMID 27392435)
- [Cisplatin co-treated with Paclitaxel] results in decreased expression of PAPLN mRNA (PMID 20705681)
- [Cisplatin co-treated with jinfukang] results in decreased expression of PAPPA mRNA (PMID 27392435)
- PAPPA2 protein affects the susceptibility to Cisplatin (PMID 16217747)
- [Cisplatin co-treated with jinfukang] results in increased expression of PAQR6 mRNA (PMID 27392435)
- [Cisplatin co-treated with jinfukang] results in increased expression of PAQR7 mRNA (PMID 27392435)
- [Cisplatin co-treated with jinfukang] results in decreased expression of PARD3B mRNA (PMID 27392435)
- [Cisplatin co-treated with jinfukang] results in increased expression of PARD6G mRNA (PMID 27392435)
- [3-aminobenzamide results in decreased activity of PARP1 protein] which results in increased susceptibility to Cisplatin (PMID 21399878)
- Acetylcysteine inhibits the reaction [Arsenic Trioxide promotes the reaction [Cisplatin results in increased cleavage of PARP1 protein]] (PMID 29944906)
- Acetylcysteine inhibits the reaction [[Berberine co-treated with Cisplatin] results in increased cleavage of PARP1 protein] (PMID 36070022)
- Acetylcysteine inhibits the reaction [Cisplatin promotes the reaction [Arsenic Trioxide results in increased cleavage of PARP1 protein]] (PMID 29944906)
- Acetylcysteine inhibits the reaction [Cisplatin results in increased cleavage of PARP1 protein] (PMID 15496615)
- Acetylcysteine inhibits the reaction [[S100A11 mutant form results in increased susceptibility to Cisplatin] which results in increased cleavage of PARP1 protein] (PMID 25940438)
- Arsenic Trioxide promotes the reaction [Cisplatin results in increased cleavage of PARP1 protein] (PMID 29944906)
- astilbin inhibits the reaction [Cisplatin results in increased cleavage of PARP1 protein] (PMID 29471006)
- benzyloxycarbonyl-valyl-alanyl-aspartic acid analog inhibits the reaction [[Cisplatin co-treated with chrysin] results in increased cleavage of PARP1 protein] (PMID 25770930)
- benzyloxycarbonyl-valyl-alanyl-aspartic acid inhibits the reaction [[S100A11 mutant form results in increased susceptibility to Cisplatin] which results in increased cleavage of PARP1 protein] (PMID 25940438)
- [Berberine co-treated with Cisplatin] results in increased cleavage of PARP1 protein (PMID 36070022)
- [Cisplatin co-treated with CEP 8983] results in decreased activity of PARP1 protein (PMID 23410825)
- [Cisplatin co-treated with chrysin] results in increased cleavage of PARP1 protein (PMID 25770930)
- [Cisplatin co-treated with N-(oxo-5,6-dihydrophenanthridin-2-yl)-N,N-dimethylacetamide hydrochloride] results in decreased activity of PARP1 protein (PMID 23410825)
- Cisplatin inhibits the reaction [Zinc binds to PARP1 protein] (PMID 21370912)
- Cisplatin promotes the reaction [Arsenic Trioxide results in increased cleavage of PARP1 protein] (PMID 29944906)
- Cisplatin promotes the reaction [Platinum binds to PARP1 protein] (PMID 21370912)
- [Estradiol results in increased expression of PARP1 mRNA] which results in increased susceptibility to Cisplatin (PMID 28323900)
- N-(oxo-5,6-dihydrophenanthridin-2-yl)-N,N-dimethylacetamide hydrochloride inhibits the reaction [Cisplatin results in increased activity of PARP1 protein] (PMID 18468580, 25806124)
- Oleanolic Acid inhibits the reaction [Cisplatin results in increased cleavage of PARP1 protein] (PMID 31306688)
- PARP1 protein results in decreased susceptibility to Cisplatin (PMID 20798217, 21447800)
- [Proadifen co-treated with Cisplatin] results in increased cleavage of PARP1 protein (PMID 26721606)
- S100A11 mutant form promotes the reaction [Cisplatin results in increased cleavage of PARP1 protein] (PMID 25940438)
- [S100A11 mutant form results in increased susceptibility to Cisplatin] which results in increased cleavage of PARP1 protein (PMID 25940438)
- [SLC39A8 protein affects the susceptibility to Cisplatin] which affects the cleavage of PARP1 protein (PMID 30342059)
- SND1 mutant form promotes the reaction [Cisplatin results in increased cleavage of PARP1 protein] (PMID 25940438)
- [SND1 mutant form results in increased susceptibility to Cisplatin] which results in increased cleavage of PARP1 protein (PMID 25940438)
- TNF protein promotes the reaction [Cisplatin results in increased cleavage of PARP1 protein] (PMID 36425765)
- [trigonelline co-treated with Cisplatin] results in increased cleavage of PARP1 protein (PMID 33148531)
- USP39 protein inhibits the reaction [Cisplatin results in increased expression of PARP1 protein modified form] (PMID 34822033)
- [XAF1 protein results in increased susceptibility to Cisplatin] which results in increased cleavage of PARP1 protein (PMID 28507149)
- [Cisplatin co-treated with jinfukang] results in increased expression of PARP10 mRNA (PMID 27392435)
- [Cisplatin co-treated with jinfukang] results in decreased expression of PARP11 mRNA (PMID 27392435)
- [Cisplatin co-treated with jinfukang] results in increased expression of PARP3 mRNA (PMID 27392435)
- PARP3 protein mutant form results in increased susceptibility to Cisplatin (PMID 38830565)
- [Cisplatin co-treated with jinfukang] results in increased expression of PARTICL mRNA (PMID 27392435)
- 2-(4-morpholinyl)-8-phenyl-4H-1-benzopyran-4-one inhibits the reaction [PAWR mutant form results in decreased susceptibility to Cisplatin] (PMID 24144893)
- [Cisplatin co-treated with jinfukang] results in decreased expression of PAWR mRNA (PMID 27392435)
- [Cisplatin co-treated with Paclitaxel] results in increased expression of PAWR mRNA (PMID 20705681)
- PAWR mutant form results in decreased susceptibility to Cisplatin (PMID 24144893)
- PAX8 protein affects the susceptibility to Cisplatin (PMID 16217747)
- [Cisplatin co-treated with jinfukang] results in increased expression of PAXIP1-DT mRNA (PMID 27392435)
- Cisplatin promotes the reaction [Piroxicam results in decreased expression of PBK mRNA] (PMID 21858171)
- PBX1 protein affects the susceptibility to Cisplatin (PMID 16217747)
- [Cisplatin co-treated with Panobinostat] affects the expression of PBX2 mRNA (PMID 21791302)
- [Cisplatin co-treated with jinfukang] results in decreased expression of PBX3 mRNA (PMID 27392435)
- [Cisplatin co-treated with jinfukang] results in increased expression of PBXIP1 mRNA (PMID 27392435)
- [Cisplatin co-treated with jinfukang] results in increased expression of PCBP4 mRNA (PMID 27392435)
- [Cisplatin co-treated with jinfukang] results in increased expression of PCDHB15 mRNA (PMID 27392435)
- [Cisplatin co-treated with jinfukang] results in increased expression of PCDHB2 mRNA (PMID 27392435)
- [Cisplatin co-treated with jinfukang] results in increased expression of PCDHB5 mRNA (PMID 27392435)
- [Cisplatin co-treated with jinfukang] results in increased expression of PCDHB6 mRNA (PMID 27392435)
- [Cisplatin co-treated with jinfukang] results in decreased expression of PCDHGA7 mRNA (PMID 27392435)
- [Cisplatin co-treated with jinfukang] results in increased expression of PCED1A mRNA (PMID 27392435)
- [Cisplatin co-treated with jinfukang] results in decreased expression of PCF11 mRNA (PMID 27392435)
- [Cisplatin co-treated with jinfukang] results in increased expression of PCIF1 mRNA (PMID 27392435)
- [Cisplatin co-treated with jinfukang] results in increased expression of PCK2 mRNA (PMID 27392435)
- [Cisplatin co-treated with jinfukang] results in increased expression of PCLAF mRNA (PMID 27392435)
- [Cisplatin co-treated with jinfukang] results in increased expression of PCMTD2 mRNA (PMID 27392435)
- [Cisplatin co-treated with jinfukang] results in increased expression of PCNA mRNA (PMID 27392435)
- PCNA mRNA affects the reaction [TYMS mRNA affects the susceptibility to Cisplatin] (PMID 16685392)
- [Cisplatin co-treated with jinfukang] results in increased expression of PCNA-AS1 mRNA (PMID 27392435)
- [Cisplatin co-treated with jinfukang] results in increased expression of PCSK1N mRNA (PMID 27392435)
- [Cisplatin co-treated with jinfukang] results in decreased expression of PCSK6 mRNA (PMID 27392435)
- [Cisplatin co-treated with jinfukang] results in increased expression of PCYOX1 mRNA (PMID 27392435)
- [Cisplatin co-treated with jinfukang] results in increased expression of PCYOX1L mRNA (PMID 27392435)
- [Cisplatin co-treated with jinfukang] results in increased expression of PCYT2 mRNA (PMID 27392435)
- Cisplatin inhibits the reaction [[TNF co-treated with Lipopolysaccharides] results in increased expression of PDCD1LG2] (PMID 21765211)
- PDCD5 protein results in increased susceptibility to Cisplatin (PMID 20869960)
- [Cisplatin co-treated with jinfukang] results in decreased expression of PDE10A mRNA (PMID 27392435)
- [Cisplatin co-treated with jinfukang] results in decreased expression of PDE11A mRNA (PMID 27392435)
- [Cisplatin co-treated with jinfukang] results in decreased expression of PDE1C mRNA (PMID 27392435)
- [Cisplatin co-treated with jinfukang] results in decreased expression of PDE3A mRNA (PMID 27392435)
- [Cisplatin co-treated with jinfukang] results in increased expression of PDE4C mRNA (PMID 27392435)
- [Cisplatin co-treated with Panobinostat] affects the expression of PDE4C mRNA (PMID 21791302)
- [Cisplatin co-treated with jinfukang] results in decreased expression of PDE4D mRNA (PMID 27392435)
- [Cisplatin co-treated with jinfukang] results in decreased expression of PDE5A mRNA (PMID 27392435)
- [Cisplatin co-treated with jinfukang] results in increased expression of PDE6G mRNA (PMID 27392435)
- [Cisplatin co-treated with jinfukang] results in decreased expression of PDE7B mRNA (PMID 27392435)
- [Cisplatin results in decreased susceptibility to Cisplatin] which results in increased expression of PDGFA mRNA (PMID 30871063)
- [Cisplatin co-treated with jinfukang] results in increased expression of PDGFA-DT mRNA (PMID 27392435)
- [Cisplatin co-treated with jinfukang] results in decreased expression of PDGFB mRNA (PMID 27392435)
- [Cisplatin co-treated with jinfukang] results in decreased expression of PDGFC mRNA (PMID 27392435)
- [Cisplatin co-treated with jinfukang] results in decreased expression of PDIA2 mRNA (PMID 27392435)
- PDIA3 affects the susceptibility to Cisplatin (PMID 15756446)
- [Cisplatin co-treated with jinfukang] results in increased expression of PDIA4 mRNA (PMID 27392435)
- [Cisplatin co-treated with jinfukang] results in increased expression of PDIA5 mRNA (PMID 27392435)
- [Cisplatin results in decreased susceptibility to Cisplatin] which results in increased expression of PDL1 mRNA (PMID 30871063)
- [Cisplatin co-treated with jinfukang] results in increased expression of PDLIM1 mRNA (PMID 27392435)
- [Cisplatin co-treated with jinfukang] results in decreased expression of PDLIM5 mRNA (PMID 27392435)
- [Cisplatin co-treated with jinfukang] results in decreased expression of PDRG1 mRNA (PMID 27392435)
- [Cisplatin co-treated with jinfukang] results in decreased expression of PDSS1 mRNA (PMID 27392435)
- Cisplatin promotes the reaction [Piroxicam results in decreased expression of PDSS1 mRNA] (PMID 21858171)
- PDXK protein affects the susceptibility to Cisplatin (PMID 16217747)
- [Cisplatin co-treated with jinfukang] results in increased expression of PDZD4 mRNA (PMID 27392435)
- Cisplatin promotes the reaction [jinfukang results in decreased expression of PEA15 mRNA] (PMID 27392435)
- jinfukang promotes the reaction [Cisplatin results in decreased expression of PEA15 mRNA] (PMID 27392435)
- [Cisplatin co-treated with jinfukang] results in decreased expression of PEAK1 mRNA (PMID 27392435)
- [Cisplatin co-treated with jinfukang] results in decreased expression of PEDS1-UBE2V1 mRNA (PMID 27392435)
- [Cisplatin co-treated with jinfukang] results in increased expression of PELI3 mRNA (PMID 27392435)
- [Cisplatin co-treated with jinfukang] results in decreased expression of PER1 mRNA (PMID 27392435)
- [Cisplatin co-treated with jinfukang] results in decreased expression of PER3 mRNA (PMID 27392435)
- [Cisplatin co-treated with jinfukang] results in increased expression of PERP mRNA (PMID 27392435)
- [Cisplatin co-treated with jinfukang] results in increased expression of PEX10 mRNA (PMID 27392435)
- [Cisplatin co-treated with jinfukang] results in decreased expression of PEX13 mRNA (PMID 27392435)
- [Cisplatin co-treated with jinfukang] results in increased expression of PEX7 mRNA (PMID 27392435)
- Folic Acid affects the reaction [Cisplatin affects the expression of PFDN5 mRNA] (PMID 16898872)
- [Cisplatin co-treated with jinfukang] results in increased expression of PFKFB2 mRNA (PMID 27392435)
- [Cisplatin co-treated with jinfukang] results in increased expression of PFKL mRNA (PMID 27392435)
- PFKP protein affects the susceptibility to Cisplatin (PMID 16217747)
- [Cisplatin co-treated with jinfukang] results in increased expression of PFN4 mRNA (PMID 27392435)
- [Cisplatin co-treated with jinfukang] results in increased expression of PGAP1 mRNA (PMID 27392435)
- [Cisplatin co-treated with jinfukang] results in increased expression of PGAP2 mRNA (PMID 27392435)
- [Cisplatin co-treated with jinfukang] results in increased expression of PGD mRNA (PMID 27392435)
- [Cisplatin co-treated with jinfukang] results in increased expression of PGF mRNA (PMID 27392435)
- [Cisplatin co-treated with jinfukang] results in increased expression of PGGHG mRNA (PMID 27392435)
- PGK1 affects the susceptibility to Cisplatin (PMID 15756446)
- [Cisplatin co-treated with jinfukang] results in decreased expression of PGM2L1 mRNA (PMID 27392435)
- [Cisplatin co-treated with jinfukang] results in increased expression of PGP mRNA (PMID 27392435)
- [Cisplatin co-treated with jinfukang] results in increased expression of PGPEP1 mRNA (PMID 27392435)
- Cisplatin affects the reaction [Piroxicam results in decreased expression of PGRMC2 mRNA] (PMID 21858171)
- [Cisplatin co-treated with jinfukang] results in increased expression of PHETA1 mRNA (PMID 27392435)
- [Cisplatin co-treated with jinfukang] results in increased expression of PHEX mRNA (PMID 27392435)
- [Cisplatin co-treated with jinfukang] results in decreased expression of PHF19 mRNA (PMID 27392435)
- [Cisplatin co-treated with jinfukang] results in decreased expression of PHF21B mRNA (PMID 27392435)
- [Cisplatin co-treated with jinfukang] results in increased expression of PHF7 mRNA (PMID 27392435)
- Cisplatin promotes the reaction [Piroxicam results in decreased expression of PHGDH mRNA] (PMID 21858171)
- PHIP protein affects the susceptibility to Cisplatin (PMID 16217747)
- Cisplatin promotes the reaction [jinfukang results in decreased expression of PHLDA1 mRNA] (PMID 27392435)
- jinfukang promotes the reaction [Cisplatin results in decreased expression of PHLDA1 mRNA] (PMID 27392435)
- PHLDA1 protein affects the susceptibility to Cisplatin (PMID 16217747)
- Cisplatin affects the reaction [Piroxicam results in decreased expression of PHLDA2 mRNA] (PMID 21858171)
- PHLDA2 results in increased susceptibility to Cisplatin (PMID 22021909)
- [Cisplatin co-treated with jinfukang] results in decreased expression of PHLDB1 mRNA (PMID 27392435)
- [Cisplatin co-treated with jinfukang] results in decreased expression of PHLDB2 mRNA (PMID 27392435)
- [Cisplatin co-treated with jinfukang] results in decreased expression of PHLPP1 mRNA (PMID 27392435)
- [Cisplatin co-treated with jinfukang] results in decreased expression of PHLPP2 mRNA (PMID 27392435)
- [Cisplatin co-treated with jinfukang] results in increased expression of PHYH mRNA (PMID 27392435)
- [Cisplatin co-treated with Paclitaxel] affects the expression of PI3 mRNA (PMID 20705681)
- PI4KA results in decreased susceptibility to Cisplatin (PMID 21652733)
- [Cisplatin co-treated with jinfukang] results in increased expression of PI4KAP1 mRNA (PMID 27392435)
- [Cisplatin co-treated with jinfukang] results in increased expression of PI4KAP2 mRNA (PMID 27392435)
- PIAS4 protein results in decreased susceptibility to Cisplatin (PMID 37987512)
- [PIAS4 protein results in increased sumoylation of SLC7A11 protein] which results in decreased susceptibility to Cisplatin (PMID 37987512)
- tanshinone II A sodium sulfonate inhibits the reaction [[PIAS4 protein results in increased sumoylation of SLC7A11 protein] which results in decreased susceptibility to Cisplatin] (PMID 37987512)
- [Cisplatin co-treated with jinfukang] results in decreased expression of PIBF1 mRNA (PMID 27392435)
- [Cisplatin co-treated with jinfukang] results in increased expression of PIDD1 mRNA (PMID 27392435)
- [Cisplatin co-treated with Etoposide] results in increased mutagenesis of PIGA (PMID 21826740)
- [Cisplatin co-treated with jinfukang] results in decreased expression of PIGA mRNA (PMID 27392435)
- [Cisplatin co-treated with jinfukang] results in increased expression of PIGF mRNA (PMID 27392435)
- [Cisplatin co-treated with jinfukang] results in increased expression of PIGV mRNA (PMID 27392435)
- [Cisplatin co-treated with jinfukang] results in increased expression of PIGZ mRNA (PMID 27392435)
- [Cisplatin co-treated with jinfukang] results in increased expression of PIK3C2B mRNA (PMID 27392435)
- PIK3C2B results in decreased susceptibility to Cisplatin (PMID 21986133)
- [Cisplatin co-treated with jinfukang] results in decreased expression of PIK3C3 mRNA (PMID 27392435)
- [Cisplatin results in decreased susceptibility to Cisplatin] which results in increased expression of PIK3CA mRNA (PMID 30871063)
- PIK3CA results in decreased susceptibility to Cisplatin (PMID 21849418)
- PIK3CG results in decreased susceptibility to Cisplatin (PMID 21652733)
- PIK3R1 results in decreased susceptibility to Cisplatin (PMID 21571862)
- [Cisplatin co-treated with jinfukang] results in increased expression of PIK3R2 mRNA (PMID 27392435)
- [Cisplatin co-treated with jinfukang] results in decreased expression of PILRA mRNA (PMID 27392435)
- [Cisplatin co-treated with jinfukang] results in decreased expression of PIM1 mRNA (PMID 27392435)
- [Cisplatin co-treated with jinfukang] results in increased expression of PIM2 mRNA (PMID 27392435)
- [Piroxicam co-treated with Cisplatin] results in increased expression of PINK1 mRNA (PMID 21858171)
- [Cisplatin co-treated with jinfukang] results in increased expression of PIP5KL1 mRNA (PMID 27392435)
- [Cisplatin co-treated with jinfukang] results in increased expression of PIR mRNA (PMID 27392435)
- [Cisplatin co-treated with jinfukang] results in decreased expression of PITHD1 mRNA (PMID 27392435)
- [Cisplatin co-treated with jinfukang] results in decreased expression of PITPNB mRNA (PMID 27392435)
- [Cisplatin co-treated with jinfukang] results in decreased expression of PITPNM3 mRNA (PMID 27392435)
- [Cisplatin co-treated with jinfukang] results in decreased expression of PITX1 mRNA (PMID 27392435)
- [Cisplatin co-treated with jinfukang] results in increased expression of PJVK mRNA (PMID 27392435)
- Cisplatin results in increased expression of and results in increased secretion of PKM protein (PMID 24980261)
- [Cisplatin co-treated with jinfukang] results in increased expression of PKMYT1 mRNA (PMID 27392435)
- [Cisplatin co-treated with jinfukang] results in decreased expression of PKP2 mRNA (PMID 27392435)
- [Cisplatin co-treated with jinfukang] results in increased expression of PLA1A mRNA (PMID 27392435)
- [Cisplatin co-treated with jinfukang] results in increased expression of PLA2G4B mRNA (PMID 27392435)
- [Cisplatin co-treated with jinfukang] results in decreased expression of PLA2G4C mRNA (PMID 27392435)
- [Cisplatin co-treated with jinfukang] results in increased expression of PLA2G6 mRNA (PMID 27392435)
- [Cisplatin co-treated with jinfukang] results in increased expression of PLAAT2 mRNA (PMID 27392435)
- [Cisplatin co-treated with jinfukang] results in increased expression of PLAAT3 mRNA (PMID 27392435)
- [Cisplatin co-treated with jinfukang] results in increased expression of PLAAT4 mRNA (PMID 27392435)
- [Cisplatin co-treated with jinfukang] results in decreased expression of PLAC8L1 mRNA (PMID 27392435)
- [Cisplatin co-treated with jinfukang] results in decreased expression of PLAG1 mRNA (PMID 27392435)
- [Cisplatin co-treated with jinfukang] results in increased expression of PLAT mRNA (PMID 27392435)
- [Cisplatin co-treated with jinfukang] results in decreased expression of PLAUR mRNA (PMID 27392435)
- [Cisplatin co-treated with jinfukang] results in decreased expression of PLCB4 mRNA (PMID 27392435)
- [Cisplatin co-treated with jinfukang] results in increased expression of PLCD1 mRNA (PMID 27392435)
- [Cisplatin co-treated with jinfukang] results in increased expression of PLCD3 mRNA (PMID 27392435)
- [Cisplatin co-treated with jinfukang] results in increased expression of PLCL2 mRNA (PMID 27392435)
- [Cisplatin co-treated with jinfukang] results in increased expression of PLCXD2 mRNA (PMID 27392435)
- [Cisplatin results in decreased susceptibility to Cisplatin] which results in increased expression of PLD1 mRNA (PMID 30871063)
- [Cisplatin co-treated with jinfukang] results in increased expression of PLD2 mRNA (PMID 27392435)
- [Cisplatin co-treated with jinfukang] results in increased expression of PLD3 mRNA (PMID 27392435)
- [Cisplatin co-treated with jinfukang] results in increased expression of PLD5 mRNA (PMID 27392435)
- [Cisplatin co-treated with jinfukang] results in decreased expression of PLEK2 mRNA (PMID 27392435)
- [Cisplatin co-treated with jinfukang] results in decreased expression of PLEKHA7 mRNA (PMID 27392435)
- [Cisplatin co-treated with jinfukang] results in increased expression of PLEKHA8 mRNA (PMID 27392435)
- Cisplatin promotes the reaction [jinfukang results in increased expression of PLEKHF1 mRNA] (PMID 27392435)
- jinfukang promotes the reaction [Cisplatin results in increased expression of PLEKHF1 mRNA] (PMID 27392435)
- [Cisplatin co-treated with jinfukang] results in increased expression of PLEKHG1 mRNA (PMID 27392435)
- [Cisplatin co-treated with jinfukang] results in decreased expression of PLEKHG2 mRNA (PMID 27392435)
- [Cisplatin co-treated with jinfukang] results in increased expression of PLEKHG4 mRNA (PMID 27392435)
- [Cisplatin co-treated with jinfukang] results in increased expression of PLEKHG5 mRNA (PMID 27392435)
- [Cisplatin co-treated with jinfukang] results in increased expression of PLIN2 mRNA (PMID 27392435)
- PLIN2 protein affects the susceptibility to Cisplatin (PMID 16217747)
- PLIN3 protein affects the susceptibility to Cisplatin (PMID 16217747)
- [Cisplatin co-treated with jinfukang] results in increased expression of PLIN4 mRNA (PMID 27392435)
- Cisplatin results in increased localization of [PLK1 protein co-treated with TP73 protein] (PMID 20655883)
- PLK1 protein inhibits the reaction [Cisplatin results in increased expression of TP73 protein] (PMID 20655883)
- PLK1 protein results in decreased susceptibility to Cisplatin (PMID 20655883)
- PLK1 results in decreased susceptibility to Cisplatin (PMID 22000864)
- [Cisplatin co-treated with jinfukang] results in increased expression of PLK3 mRNA (PMID 27392435)
- Cisplatin promotes the reaction [Piroxicam results in decreased expression of PLK4 mRNA] (PMID 21858171)
- [Cisplatin co-treated with jinfukang] results in increased expression of PLLP mRNA (PMID 27392435)
- [Cisplatin co-treated with jinfukang] results in decreased expression of PLOD2 mRNA (PMID 27392435)
- PLP2 protein affects the susceptibility to Cisplatin (PMID 16217747)
- [Cisplatin co-treated with jinfukang] results in decreased expression of PLPP3 mRNA (PMID 27392435)
- [Cisplatin co-treated with jinfukang] results in increased expression of PLPP5 mRNA (PMID 27392435)
- [Cisplatin co-treated with jinfukang] results in increased expression of PLPPR3 mRNA (PMID 27392435)
- Cisplatin promotes the reaction [Piroxicam results in decreased expression of PLS1 mRNA] (PMID 21858171)
- [Cisplatin co-treated with jinfukang] results in decreased expression of PLS3 mRNA (PMID 27392435)
- [Cisplatin co-treated with jinfukang] results in increased expression of PLSCR3 mRNA (PMID 27392435)
- [Cisplatin co-treated with jinfukang] results in increased expression of PLTP mRNA (PMID 27392435)
- [Cisplatin co-treated with jinfukang] results in decreased expression of PLXNA2 mRNA (PMID 27392435)
- [Cisplatin co-treated with jinfukang] results in increased expression of PLXNB1 mRNA (PMID 27392435)
- [Piroxicam co-treated with Cisplatin] results in increased expression of PLXNB2 mRNA (PMID 21858171)
- [Cisplatin co-treated with jinfukang] results in increased expression of PLXNB3 mRNA (PMID 27392435)
- 2-(2-amino-3-methoxyphenyl)-4H-1-benzopyran-4-one inhibits the reaction [Cisplatin results in increased expression of PMAIP1 protein] (PMID 20802529)
- [2,2-bis(hydroxymethyl)-1-azabicyclo(2,2,2,)octan-3-one co-treated with Cisplatin] results in increased expression of PMAIP1 mRNA (PMID 21109480)
- [[Cisplatin co-treated with 2,5,7,8-tetramethyl-2R-(4R,8R,12-trimethyltridecyl)chroman-6-yloxy acetic acid] results in increased expression of TP73 protein] which results in increased expression of PMAIP1 mRNA (PMID 21214929)
- [[Cisplatin co-treated with 2,5,7,8-tetramethyl-2R-(4R,8R,12-trimethyltridecyl)chroman-6-yloxy acetic acid] results in increased expression of TP73 protein] which results in increased expression of PMAIP1 protein (PMID 21214929)
- [Cisplatin co-treated with S63845] results in increased expression of PMAIP1 mRNA (PMID 37760451)
- Cisplatin promotes the reaction [RELA protein binds to PMAIP1 promoter] (PMID 21737676)
- Cisplatin promotes the reaction [RELA protein mutant form binds to PMAIP1 promoter] (PMID 21737676)
- Cisplatin promotes the reaction [TP53 protein results in increased expression of PMAIP1 mRNA] (PMID 21532991)
- [eprenetapopt co-treated with Cisplatin] results in increased expression of PMAIP1 mRNA (PMID 29690507)
- [eprenetapopt co-treated with Oxygen deficiency] promotes the reaction [Cisplatin results in increased expression of PMAIP1 mRNA] (PMID 29690507)
- [nutlin 3 co-treated with Cisplatin] results in increased expression of PMAIP1 mRNA (PMID 21109480)
- Oxygen deficiency promotes the reaction [Cisplatin results in increased expression of PMAIP1 mRNA] (PMID 29690507)
- PMAIP1 protein results in increased susceptibility to Cisplatin (PMID 20802529, 21532991)
- RELA promotes the reaction [Cisplatin results in increased expression of PMAIP1 mRNA] (PMID 21737676)
- [[Sirolimus co-treated with Cisplatin] results in increased expression of TP73 protein] which results in increased expression of PMAIP1 protein (PMID 20686837)
- TP53 protein affects the reaction [Cisplatin results in increased expression of PMAIP1 mRNA] (PMID 29690507)
- TP53 protein promotes the reaction [Cisplatin results in increased expression of PMAIP1 mRNA] (PMID 17216584)
- TP73 mutant form inhibits the reaction [RELA promotes the reaction [Cisplatin results in increased expression of PMAIP1 mRNA]] (PMID 21737676)
- TP73 protein modified form promotes the reaction [Cisplatin results in increased expression of PMAIP1 protein] (PMID 21516125)
- Tretinoin inhibits the reaction [Cisplatin results in increased expression of PMAIP1 mRNA] (PMID 21532991)
- Tretinoin inhibits the reaction [Cisplatin results in increased expression of PMAIP1 protein] (PMID 21532991)
- [YAP1 protein promotes the reaction [[Cisplatin co-treated with 2,5,7,8-tetramethyl-2R-(4R,8R,12-trimethyltridecyl)chroman-6-yloxy acetic acid] results in increased expression of TP73 protein]] which results in increased expression of PMAIP1 protein (PMID 21214929)
- [Cisplatin co-treated with jinfukang] results in increased expression of PMEL mRNA (PMID 27392435)
- [Cisplatin co-treated with jinfukang] results in decreased expression of PMEPA1 mRNA (PMID 27392435)
- [Cisplatin co-treated with jinfukang] results in increased expression of PML mRNA (PMID 27392435)
- [Cisplatin co-treated with jinfukang] results in decreased expression of PMP22 mRNA (PMID 27392435)
- [Cisplatin co-treated with jinfukang] results in increased expression of PMPCA mRNA (PMID 27392435)
- [Cisplatin co-treated with jinfukang] results in increased expression of PMS2 mRNA (PMID 27392435)
- [Cisplatin co-treated with jinfukang] results in increased expression of PMS2P4 mRNA (PMID 27392435)
- [Cisplatin co-treated with jinfukang] results in increased expression of PNKD mRNA (PMID 27392435)
- [Cisplatin co-treated with jinfukang] results in increased expression of PNMA8A mRNA (PMID 27392435)
- [Cisplatin co-treated with Panobinostat] affects the expression of PNMT mRNA (PMID 21791302)
- Cisplatin affects the reaction [Piroxicam results in decreased expression of PNN mRNA] (PMID 21858171)
- [Cisplatin co-treated with jinfukang] results in increased expression of PNPO mRNA (PMID 27392435)
- [Cisplatin co-treated with jinfukang] results in increased expression of PODXL mRNA (PMID 27392435)
